MNXR170623: reaction in the MetaNetX namespace

Reaction: N(4)-(alpha-D-Man-(1->2)-alpha-D-Man-(1->3)-[alpha-D-Man-(1->2)-alpha-D-Man-(1->3)-[alpha-D-Man-(1->6)]-alpha-D-Man-(1->6)]-beta-D-Man-(1->4)-beta-D-GlcNAc-(1->4)-beta-D-GlcNAc)-L-asparaginyl-[protein] (N-glucan mannose isomer 7A1,2,3B2) (MNXM1090862) + H2O (WATER) = N(4)-(alpha-D-Man-(1->3)-[alpha-D-Man-(1->2)-alpha-D-Man-(1->3)-[alpha-D-Man-(1->6)]-alpha-D-Man-(1->6)]-beta-D-Man-(1->4)-beta-D-GlcNAc-(1->4)-beta-D-GlcNAc)-L-asparaginyl-[protein] (N-glucan mannose isomer 6A1,2B2) (MNXM1090865) + beta-D-mannose (MNXM731842)
Not balanced or not checked.
Compounds:
- N(4)-(alpha-D-Man-(1->2)-alpha-D-Man-(1->3)-[alpha-D-Man-(1->2)-alpha-D-Man-(1->3)-[alpha-D-Man-(1->6)]-alpha-D-Man-(1->6)]-beta-D-Man-(1->4)-beta-D-GlcNAc-(1->4)-beta-D-GlcNAc)-L-asparaginyl-[protein] (N-glucan mannose isomer 7A1,2,3B2) (MNXM1090862; rheaG:14360)
- H2O (WATER; mnx:WATER), H2O, charge 0, SMILES [H]O[H]
- N(4)-(alpha-D-Man-(1->3)-[alpha-D-Man-(1->2)-alpha-D-Man-(1->3)-[alpha-D-Man-(1->6)]-alpha-D-Man-(1->6)]-beta-D-Man-(1->4)-beta-D-GlcNAc-(1->4)-beta-D-GlcNAc)-L-asparaginyl-[protein] (N-glucan mannose isomer 6A1,2B2) (MNXM1090865; rheaG:14364)
- beta-D-mannose (MNXM731842; chebi:28563), C6H12O6, charge 0, SMILES OC[C@H]1O[C@@H](O)[C@@H](O)[C@@H](O)[C@@H]1O

The same reaction in each source database:
- Rhea 56020: N(4)-(alpha-D-Man-(1->2)-alpha-D-Man-(1->3)-[alpha-D-Man-(1->2)-alpha-D-Man-(1->3)-[alpha-D-Man-(1->6)]-alpha-D-Man-(1->6)]-beta-D-Man-(1->4)-beta-D-GlcNAc-(1->4)-beta-D-GlcNAc)-L-asparaginyl-[protein] (N-glucan mannose isomer 7A1,2,3B2) + H2O = N(4)-(alpha-D-Man-(1->3)-[alpha-D-Man-(1->2)-alpha-D-Man-(1->3)-[alpha-D-Man-(1->6)]-alpha-D-Man-(1->6)]-beta-D-Man-(1->4)-beta-D-GlcNAc-(1->4)-beta-D-GlcNAc)-L-asparaginyl-[protein] (N-glucan mannose isomer 6A1,2B2) + beta-D-mannose
